Class: protein

Ligands:
Endogenous: selectin P ligand [SELPLG] (binding; pKd 6.5; human; PMID 9829984)
Approved drug: crizanlizumab (antibody, binding; pKd 8.2; human)
inclacumab (antibody, binding; human)
bimosiamose (inhibitor, binding; pIC50 4.2; human; PMID 9544210)
rivipansel (inhibitor, binding; pIC50 3.4; human; PMID 20508165)

Target: selectin P (CD62)
Family: CD molecules
Genes: human SELP